Organism: Thermoplasma acidophilum (strain ATCC 25905 / DSM 1728 / JCM 9062 / NBRC 15155 / AMRC-C165)

Sub-pathway: carbamoyl phosphate from bicarbonate
Step 1 of 1: Carbamoyl phosphate synthase small chain, gene carA (Ta0792), UniProt Q9HK16, EC 6.3.5.5
  hydrogencarbonate + L-glutamine + 2 ATP + H2O = carbamoyl phosphate + L-glutamate + 2 ADP + phosphate + 2 H(+) [RHEA:18633]
  L-glutamine + H2O = L-glutamate + NH4(+) [RHEA:15889]
  Evidence for the pathway: by sequence model
Step 1 of 1: Carbamoyl phosphate synthase large chain, gene carB (Ta0791), UniProt Q9HK17, EC 6.3.4.16, 6.3.5.5
  hydrogencarbonate + L-glutamine + 2 ATP + H2O = carbamoyl phosphate + L-glutamate + 2 ADP + phosphate + 2 H(+) [RHEA:18633]
  hydrogencarbonate + NH4(+) + 2 ATP = carbamoyl phosphate + 2 ADP + phosphate + 2 H(+) [RHEA:18029]
  Cofactors: Mg(2+), Mn(2+)
  Function: Large subunit of the glutamine-dependent carbamoyl phosphate synthetase (CPSase). CPSase catalyzes the formation of carbamoyl phosphate from the ammonia moiety of glutamine, carbonate, and phosphate donated by ATP, constituting the first step of 2 biosynthetic pathways, one leading to arginine and/or urea and the other to pyrimidine nucleotides. The large subunit (synthetase) binds the substrates ammonia (free or transferred from glutamine from the small subunit), hydrogencarbonate and ATP and carries out an ATP-coupled ligase reaction, activating hydrogencarbonate by forming carboxy phosphate which reacts with ammonia to form carbamoyl phosphate.
  Evidence for the pathway: by sequence model

Sub-pathway: L-arginine from L-ornithine and carbamoyl phosphate
Step 2 of 3: Argininosuccinate synthase, gene argG (Ta0650), UniProt Q9HKF1, EC 6.3.4.5
  L-citrulline + L-aspartate + ATP = 2-(N(omega)-L-arginino)succinate + AMP + diphosphate + H(+) [RHEA:10932]
  Location: Cytoplasm
  Evidence for the pathway: by sequence model

Pathway: L-arginine biosynthesis (amino-acid biosynthesis) in Thermoplasma acidophilum (strain ATCC 25905 / DSM 1728 / JCM 9062 / NBRC 15155 / AMRC-C165).
